GAB1: innate immunity interactions
Curated in InnateDB. Organism: Homo sapiens.

GAB1 interacts with GRB2 (physical association). anti tag coimmunoprecipitation, PMID 10913131; pull down, PMID 10913131; far western blotting, PMID 10913131; coimmunoprecipitation, lymphocyte, acute lymphoblastic leukemia cell line, PMID 11027663; affinity chromatography technology, PMID 8596638; affinity chromatography technology, PMID 11960376; affinity chromatography technology, PMID 11314042; affinity chromatography technology, PMID 19380743; affinity chromatography technology, PMID 9242692; affinity chromatography technology, PMID 9804835; affinity chromatography technology, PMID 21706016
GAB1 physically interacts with GRB2 (physical interaction). unspecified method, PMID 8596638; isothermal titration calorimetry, PMID 20005866; peptide array, PMID 19523899; isothermal titration calorimetry, PMID 19523899; two hybrid, PMID 20936779; pull down, PMID 8596638; far western blotting, PMID 8596638; two hybrid, PMID 11314042; pull down, PMID 11314042; isothermal titration calorimetry, PMID 22536782
GAB1 physically interacts with Pik3r1 (physical interaction). anti tag coimmunoprecipitation, fibroblast, PMID 15351743
PTPN11 interacts with GAB1 (physical association). far western blotting, PMID 11323411; anti bait coimmunoprecipitation, PMID 14701753; anti tag coimmunoprecipitation, PMID 11323411; coimmunoprecipitation, lymphocyte, acute lymphoblastic leukemia cell line, PMID 11027663; affinity chromatography technology, PMID 11940581; affinity chromatography technology, PMID 9804835; affinity chromatography technology, PMID 14982882; coimmunoprecipitation, PMID 15574420